Reaction catalysed:
- a medium-chain fatty acid + holo-[ACP] + ATP = a medium-chain fatty acyl-[ACP] + AMP + diphosphate
Rhea reactions: a medium-chain fatty acid + holo-[ACP] + ATP = a medium-chain fatty acyl-[ACP] + AMP + diphosphate (RHEA:50460)
Cofactors recorded on its proteins: Mg(2+) (3)
Pathways recorded on its proteins:
- Siderophore biosynthesis; mycobactin biosynthesis (6)
- Lipid metabolism; fatty acid metabolism (2)

Swiss-Prot proteins (11 in 9 organisms):
- Moorena producens (strain JHB): jamA (Q6E7K9)
- Mycobacterium bovis (strain ATCC BAA-935 / AF2122/97): mbtM (P0A4X9)
- Mycobacterium sp. (strain MCS): mbtM (Q1BBA2)
- Mycobacterium tuberculosis (strain ATCC 25618 / H37Rv): fadD10 (P9WQ55), mbtM (P9WQ41)
- Mycobacterium tuberculosis (strain CDC 1551 / Oshkosh): fadD10 (P9WQ54), mbtM (P9WQ40)
- Mycolicibacterium paratuberculosis (strain ATCC BAA-968 / K-10) (Mycobacterium paratuberculosis): mbtM (Q73ZP7)
- Mycolicibacterium smegmatis (strain ATCC 700084 / mc(2)155) (Mycobacterium smegmatis): mbtM (A0QUA1)
- Streptomyces coeruleorubidus: scoC (P0DX14)
- Teredinibacter turnerae (strain ATCC 39867 / T7901): ttuA (C5BK10)

This is EC 6.2.1.47, medium-chain-fatty-acid--[acyl-carrier-protein] ligase.
Class: Ligases (EC 6.-.-.-) > Forming carbon-sulfur bonds (EC 6.2.-.-) > Acid--thiol ligases (EC 6.2.1.-)
Comments:
- The enzyme ligates medium chain fatty acids (with aliphatic chain of 6-12 carbons) to an acyl-carrier protein.
